A compound

[Properties]
* Formula: C14H21NO11
* Exact mass: 379.1115
* Mol weight: 379.32

[Reactions]
* 4-Deoxy-beta-D-gluc-4-enuronosyl-(1,3)-N-acetyl-D-galactosamine 4-sulfate + H2O <=> this compound + Sulfate (R03517, EC 3.1.6.9)
* 4-Deoxy-beta-D-gluc-4-enuronosyl-(1,3)-N-acetyl-D-galactosamine 6-sulfate + H2O <=> this compound + Sulfate (R03518, EC 3.1.6.10)

Name of this compound: 4-Deoxy-beta-D-gluc-4-enuronosyl-(1,3)-N-acetyl-D-galactosamine
KEGG compound C01310

[Comment]
* Same as: G00375

[Cross-references]
* PubChem: 4525
* PDB-CCD: UCD[PDBj]
* NIKKAJI: J430.616C
